Pathway figure: Suppression of regulatory B cells identified in human and animal
Paper: Regulatory B Cells and Tolerance in Transplantation: From Animal Models to Human. Mélanie Chesneau, et al. Front Immunol. 2013;4:497. PMC3876023, F1
Text mining of the figure suggests these Homo sapiens genes: BCR, CD28, CD80, CD4, CD40, IL10, FOXP3

Caption: Mechanisms of suppression of regulatory B cells identified in human and animal. In mice, regulatory B-cell suppression is fulfilled by IL-10 secretion, activation of the CD40 pathway, and probably via contact with T lymphocytes. It has numerous effects: (1) inhibition of Th1 and Th17 differentiation, (2) inhibition of antigen presentation by DCs, and (3) induction of natural regulatory T cells. For humans, the mechanisms for the actions of regulatory B cells remain unclear and have yet to be confirm: (1) Probable inhibition of proliferation of CD4+ T cells, (2) Possible inhibition of Th1 differentiation, and (3) possible increase of natural regulatory T cells.
